Pathway figure: Gene regulatory network (GRN) of TRP and NAD pathway
Paper: Alzheimer’s disease-specific transcriptomic and epigenomic changes in the tryptophan catabolic pathway. Kyonghwan Choe, et al. Alzheimers Res Ther. 2024;16(NA). PMC11607912, F6
Candidate Homo sapiens genes, from OCR of the figure and alias matching: SLC3A2, ALDH1A1, ACAT2, CYP2J2, CAT, ALDH1B1, SLC7A5, GCDH, CYP3A4, ACAT1, DLST, MAOB, CYP1A1, MAOA, CYP2E1, DLD, IDO1, IDO2, SIRT3, PARP9, NAMPT, SIRT1, PARP14, PARP1, PTGS2, CYP1A2, SIRT2, EHHADH, ALDH2, ALDH1A2, SIRT7, OGDH, QPRT, CD38, SIRT6, PTGIS

Caption: Gene regulatory network (GRN) of TRP and NAD pathway. A TRP GRN representing the control phenotype and containing 22 nodes and 30 interactions, (B) TRP GRN representing Alzheimer’s disease (AD) phenotype and containing 22 nodes and 25 interactions, (C) NAD GRN representing the control phenotype and containing 13 nodes and 21 interactions, (D) NAD GRN representing Alzheimer’s disease (AD) phenotype and containing 14 nodes and 24 interactions. Green line indicates gene activation while red line indicates gene inhibition
